cell division cycle 14
KEGG ortholog K06639
Symbol: CDC14
EC: 3.1.3.16, 3.1.3.48

## Pathways
* Cell cycle (map04110)
* Cell cycle - yeast (map04111)
* Meiosis - yeast (map04113)

## Diseases
* Deafness, autosomal recessive (H00605)

## Functional classification
* KEGG Orthology (KO) > Brite Hierarchies > Protein families: metabolism > Protein phosphatases and associated proteins
* KEGG Orthology (KO) > Brite Hierarchies > Protein families: signaling and cellular processes > Cilium and associated proteins
* Enzymes > 3. Hydrolases > 3.1  Acting on ester bonds > 3.1.3  Phosphoric-monoester hydrolases > 3.1.3.16  protein-serine/threonine phosphatase
* Enzymes > 3. Hydrolases > 3.1  Acting on ester bonds > 3.1.3  Phosphoric-monoester hydrolases > 3.1.3.48  protein-tyrosine-phosphatase
* Protein phosphatases and associated proteins > Protein tyrosine phosphatases (PTPs) > Class I PTPs (Dual specificity phosphatases) > CDC14
* Cilium and associated proteins > Other cilia and associated proteins > Stereociliary proteins

## Genes in model organisms
* Homo sapiens (human): CDC14C, CDC14B, CDC14A
* Mus musculus (house mouse): Cdc14b, Cdc14a
* Drosophila melanogaster (fruit fly): Cdc14
* Caenorhabditis elegans (nematode): cdc-14
* Saccharomyces cerevisiae (budding yeast): CDC14
* Rattus norvegicus (rat): Cdc14a, Cdc14b
* Danio rerio (zebrafish): cdc14b, cdc14aa, cdc14ab
* Schizosaccharomyces pombe (fission yeast): clp1

## Cross-references
* COG: COG2453
* GO: 0008138 0004725

## References
* Mailand N et al. Deregulated human Cdc14A phosphatase disrupts centrosome separation and chromosome segregation. Nat Cell Biol 4:317-22 (2002) doi:10.1038/ncb777
* Torres-Rosell J et al. Nucleolar segregation lags behind the rest of the genome and requires Cdc14p activation by the FEAR network. Cell Cycle 3:496-502 (2004) doi:10.4161/cc.3.4.802
